Complex: Idas-Geminin-Cdt1 complex
Species: Homo sapiens
Database: CORUM
Functions: regulation of DNA replication
Purification: surface plasmon resonance
Reference: PMID 24064211

Subunits (3):
- GMNN (geminin DNA replication inhibitor): Geminin
- MCIDAS (multiciliate differentiation and DNA synthesis associated cell cycle protein): Multicilin
- CDT1 (chromatin licensing and DNA replication factor 1): DNA replication factor Cdt1
